Tetrahydrouridine
Mus musculus, Comparative Toxicogenomics Database, MeSH D013767

Tetrahydrouridine results in decreased activity of protein:
- Cda (PMID 21804305)
